MNXR118349: 3,7,4'-methylquercetin 2'-O-glucoside 3'-O-methyltransferase

Reaction: S-adenosyl-L-homocysteine + 3,7,3',4'-tetramethylquercetin 2'-O-beta-D-glucoside + H(+) = 3,7,4'-trimethylquercetin 2'-O-beta-D-glucoside + S-adenosyl-L-methionine
Mass and charge balanced.
Compounds:
- S-adenosyl-L-homocysteine (MNXM1102167; chebi:57856), C14H20N6O5S, charge 0, SMILES NC1=NC=NC2=C1N=CN2[C@@H]1O[C@H](CSCC[C@H]([NH3+])C(=O)[O-])[C@@H](O)[C@H]1O
- 3,7,3',4'-tetramethylquercetin 2'-O-beta-D-glucoside (MNXM114449; metacycM:CPD-14859), C25H28O13, charge 0, SMILES COC1=CC(O)=C2C(=O)C(OC)=C(C3=CC=C(OC)C(OC)=C3O[C@@H]3O[C@H](CO)[C@@H](O)[C@H](O)[C@H]3O)OC2=C1
- H(+) (MNXM1; mnx:PROTON), H, charge 1, SMILES [H+]
- 3,7,4'-trimethylquercetin 2'-O-beta-D-glucoside (MNXM114450; metacycM:CPD-14858), C24H26O13, charge 0, SMILES COC1=CC(O)=C2C(=O)C(OC)=C(C3=CC=C(OC)C(O)=C3O[C@@H]3O[C@H](CO)[C@@H](O)[C@H](O)[C@H]3O)OC2=C1
- S-adenosyl-L-methionine (MNXM1363767; chebi:59789), C15H23N6O5S, charge 1, SMILES C[S+](CC[C@H]([NH3+])C(=O)[O-])C[C@H]1O[C@@H](N2C=NC3=C2N=CN=C3N)[C@H](O)[C@@H]1O
EC numbers: 2.1.1

The same reaction in each source database:
- MetaCyc RXN-13846 (3,7,4'-methylquercetin 2'-O-glucoside 3'-O-methyltransferase): S-adenosyl-L-methionine + 3,7,4'-trimethylquercetin 2'-O-beta-D-glucoside => 3,7,3',4'-tetramethylquercetin 2'-O-beta-D-glucoside + H+ + S-adenosyl-L-homocysteine
- ModelSEED rxn46137 (3,7,4'-methylquercetin 2'-O-glucoside 3'-O-methyltransferase): S-Adenosyl-L-methionine + 3,7,4'-trimethylquercetin 2'-O-beta-D-glucoside = S-Adenosyl-homocysteine + H+ + 3,7,3',4'-tetramethylquercetin 2'-O-beta-D-glucoside
